RHEA:11440: pentachlorophenol monooxygenase

Enzyme classification: EC 1.14.13.50, pentachlorophenol monooxygenase
Equation: 2,3,5,6-tetrachlorophenol + NADPH + O2 = 2,3,5,6-tetrachlorohydroquinone + NADP(+) + H2O
Left side:
- 2,3,5,6-tetrachlorophenol [2,3,5,6-tetrachlorophenolate]: CHEBI:59815; formula C6HCl4O, charge -1; SMILES [O-]c1c(Cl)c(Cl)cc(Cl)c1Cl
- NADPH [NADPH(4−)]: CHEBI:57783; formula C21H26N7O17P3, charge -4; SMILES NC(=O)C1=CN([C@@H]2O[C@H](COP(=O)([O-])OP(=O)([O-])OC[C@H]3O[C@@H](n4cnc5c(N)ncnc54)[C@H](OP(=O)([O-])[O-])[C@@H]3O)[C@@H](O)[C@H]2O)C=CC1
- O2 [dioxygen]: CHEBI:15379; formula O2, charge 0; SMILES O=O
Right side:
- 2,3,5,6-tetrachlorohydroquinone [2,3,5,6-tetrachlorobenzene-1,4-bis(olate)]: CHEBI:57994; formula C6Cl4O2, charge -2; SMILES [O-]c1c(Cl)c(Cl)c([O-])c(Cl)c1Cl
- NADP(+) [NADP(3−)]: CHEBI:58349; formula C21H25N7O17P3, charge -3; SMILES NC(=O)c1ccc[n+]([C@@H]2O[C@H](COP(=O)([O-])OP(=O)([O-])OC[C@H]3O[C@@H](n4cnc5c(N)ncnc54)[C@H](OP(=O)([O-])[O-])[C@@H]3O)[C@@H](O)[C@H]2O)c1
- H2O [water]: CHEBI:15377; formula H2O, charge 0; SMILES O
Reaction SMILES (left to right): [O-]C1=C(Cl)C(Cl)=CC(Cl)=C1Cl.NC(=O)C1=CN([C@@H]2O[C@H](COP(=O)([O-])OP(=O)([O-])OC[C@H]3O[C@@H](N4C=NC5=C4N=CN=C5N)[C@H](OP(=O)([O-])[O-])[C@@H]3O)[C@@H](O)[C@H]2O)C=CC1.O=O>>[O-]C1=C(Cl)C(Cl)=C([O-])C(Cl)=C1Cl.NC(=O)C1=CC=C[N+]([C@@H]2O[C@H](COP(=O)([O-])OP(=O)([O-])OC[C@H]3O[C@@H](N4C=NC5=C4N=CN=C5N)[C@H](OP(=O)([O-])[O-])[C@@H]3O)[C@@H](O)[C@H]2O)=C1.[H]O[H]
Status: approved, chemically balanced.
Cross-references: MetaCyc RXN-8670; KEGG R07191

Enzymes curated in Swiss-Prot (1 proteins, 1 organisms):
- Sphingobium chlorophenolicum: pcpB, Pentachlorophenol 4-monooxygenase (P42535; experimental; PMID:22482720)

Literature: PMID:1569020, PMID:1512208, PMID:12486067, PMID:15262224, PMID:2254286, PMID:8619798
